# citron Rho-interacting kinase
KEGG ortholog K16308
Symbol: CIT
EC: 2.7.11.35

Diseases
- Primary microcephaly (H00269)

Functional classification
- KEGG Orthology (KO) > Brite Hierarchies > Protein families: metabolism > Protein kinases
- Enzymes > 2. Transferases > 2.7  Transferring phosphorus-containing groups > 2.7.11  Protein-serine/threonine kinases > 2.7.11.35  CRIK-subfamily protein kinase
- Protein kinases > Serine/threonine kinases: AGC group > DMPK family [OT]

Genes in model organisms
- Homo sapiens (human): CIT
- Mus musculus (house mouse): Cit
- Drosophila melanogaster (fruit fly): sti
- Rattus norvegicus (rat): Cit
- Danio rerio (zebrafish): cita, citb

References
- Gai M et al. Citron kinase controls abscission through RhoA and anillin. Mol Biol Cell 22:3768-78 (2011) doi:10.1091/mbc.E10-12-0952
- Tan I et al. Chelerythrine perturbs lamellar actomyosin filaments by selective inhibition of myotonic dystrophy kinase-related Cdc42-binding kinase. FEBS Lett 585:1260-8 (2011) doi:10.1016/j.febslet.2011.03.054
